Reaction: 3-Dimethylallyl-4-hydroxyphenylpyruvate <-> 3-Dimethylallyl-4-hydroxybenzaldehyde (SABIO-RK)